SGI 1776
Homo sapiens, Comparative Toxicogenomics Database, MeSH C545188

Effects on cell and tissue processes:
- palbociclib promotes the reaction [SGI 1776 results in increased cell death], in Blood, Cell Line, Tumor (PMID 27099147)
- [palbociclib results in increased susceptibility to SGI 1776] which results in increased cell death, in Blood, Cell Line, Tumor (PMID 27099147)
- SGI 1776 results in increased cell death, in Blood, Cell Line, Tumor (PMID 27099147)
